OptFlux repository model iCY1106: Metabolism of Other Amino Acids:Cyanoamino acid metabolism
Organism: an organism that the file does not name
1 reaction and 1 gene.

- water + l-asparagine => ammonia + l-aspartate in the cytoplasm. L-asparaginase (EC 3.5.1.1), encoded by MA-090-247.